Caption: Biosynthesis of menthane monoterpene and variations involving related genes and metabolites; (A) biosynthetic pathway of menthane monoterpene biosynthesis; (B) heatmap of menthane monoterpenes content; (C) heatmap of gene expression in menthane monoterpene biosynthesis. Enzyme abbreviations: AACT, acetyl-CoA C-acetyltransferase; HMGS, hydroxymethylglutaryl-CoA synthase; HMGR, hydroxymethylglutaryl-CoA reductase; MVK, mevalonate kinase; PMK, phosphomevalonate kinase; MVD, diphosphomevalonate decarboxylase; DXS, 1-deoxy-D-xylulose-5-phosphate synthase; DXR, 1-deoxy-D-xylulose-5-phosphate reductoisomerase; MCT, 2-C-methyl-D-eryth-ritol 4-phosphate cytidylyltransferase; CMK, 4-diphosphocytidyl-2-C-methyl-D-erythritol kinase; MCS, 2-C-methyl-D-erythritol 2,4-cyclodiphosphate synthase; HDS, (E)-4-hydroxy-3-methylbut-2-enyl-diphosphate synthase; HDR, 4-hydroxy-3-methylbut-2-en-1-yl diphosphate reductase; IDI, isopentenyl-diphosphate Delta-isomerase; FPPS, farnesyl diphosphate synthase. GPPS, geranyl diphosphate synthase; LS, Limonene synthase; L3OH, limonene-3-hydroxylase; IPD, isopiperitenol dehydrogenase; IPR, isopiperitenone reductase; PR, pulegone reductase. The DEGs and DEMs are shown in red in the heatmap.
Paper: Identification and characterization of a novel gene involved in glandular trichome development in Nepeta tenuifolia. Peina Zhou, et al. Front Plant Sci. 2022;13:936244. PMC9372485, F6
Pathway figure: Identification and characterization of a novel gene involved in glandular trichome development in Nepeta tenuifolia
